Reaction: beta-D-Glucuronosyl-(1->4)-N-acetyl-alpha-D-glucosaminylproteoglycan (MNXM10802) + UDP-N-acetyl-alpha-D-glucosamine (MNXM1104529) = UDP (MNXM1102128) + N-Acetyl-alpha-D-glucosaminyl-(1->4)-beta-D-glucuronosyl-(1->4)-N-acetyl-alpha-D-glucosaminylproteoglycan (MNXM12342)
Not balanced or not checked.
Compounds:
- beta-D-Glucuronosyl-(1->4)-N-acetyl-alpha-D-glucosaminylproteoglycan (MNXM10802; chebi:79979), C14H22NO12*, charge 0, SMILES [*]O[C@H]1O[C@H](CO)[C@@H](O[C@@H]2O[C@H](C(=O)O)[C@@H](O)[C@H](O)[C@H]2O)[C@H](O)[C@H]1NC(C)=O
- UDP-N-acetyl-alpha-D-glucosamine (MNXM1104529; chebi:57705), C17H25N3O17P2, charge -2, SMILES CC(=O)N[C@H]1[C@@H](OP(=O)([O-])OP(=O)([O-])OC[C@H]2O[C@@H](N3C=CC(=O)NC3=O)[C@H](O)[C@@H]2O)O[C@H](CO)[C@@H](O)[C@@H]1O
- UDP (MNXM1102128; chebi:58223), C9H11N2O12P2, charge -3, SMILES O=C1C=CN([C@@H]2O[C@H](COP(=O)([O-])OP(=O)([O-])[O-])[C@@H](O)[C@H]2O)C(=O)N1
- N-Acetyl-alpha-D-glucosaminyl-(1->4)-beta-D-glucuronosyl-(1->4)-N-acetyl-alpha-D-glucosaminylproteoglycan (MNXM12342; chebi:79980), C22H35N2O17*, charge 0, SMILES [*]O[C@H]1O[C@H](CO)[C@@H](O[C@@H]2O[C@H](C(=O)O)[C@@H](O[C@H]3O[C@H](CO)[C@@H](O)[C@H](O)[C@H]3NC(C)=O)[C@H](O)[C@H]2O)[C@H](O)[C@H]1NC(C)=O

The same reaction in each source database:
- KEGG: beta-D-Glucuronosyl-(1->4)-N-acetyl-alpha-D-glucosaminylproteoglycan + UDP-N-acetyl-alpha-D-glucosamine <=> UDP + N-Acetyl-alpha-D-glucosaminyl-(1->4)-beta-D-glucuronosyl-(1->4)-N-acetyl-alpha-D-glucosaminylproteoglycan
- ModelSEED: UDP-N-acetylglucosamine + beta-D-Glucuronosyl-(1->4)-N-acetyl-alpha-D-glucosaminylproteoglycan = UDP + N-Acetyl-alpha-D-glucosaminyl-(1->4)-beta-D-glucuronosyl-(1->4)-N- acetyl-alpha-D-glucosaminylproteoglycan

Names: UDP-N-acetyl-D-glucosamine:beta-D-glucuronosyl-(1->4)-N-acetyl-alpha-D-glucosaminyl-proteoglycan 4-alpha-N-acetylglucosaminyltransferase; 4-alpha-N-acetylglucosaminyltransferase; R07334; UDP-N-acetyl-D-glucosamine:beta-D-glucuronosyl-(1->4)-N-acetyl-; alpha-D-glucosaminyl-proteoglycan; glucuronosyl-N-acetylglucosaminyl-proteoglycan 4-alpha-N-acetylglucosaminyltransferase
EC numbers: 2.4.1.224 (glucuronosyl-N-acetylglucosaminyl-proteoglycan 4-alpha-N-acetylglucosaminyltransferase)
Source identifiers: KEGG R07334, ModelSEED rxn07239
MetaNetX MNXR110998
